A KEGG reference pathway (all organisms)

## Interactions and regulation
INS activates INSR.
INSR activates IRS1 group (IRS1, IRS2, IRS3, IRS4).
IRS1 group activates PIK3CA_B_D/PIK3R1_2_3.
PIK3CA_B_D/PIK3R1_2_3 activates Phosphatidylinositol-3,4,5-trisphosphate.
Phosphatidylinositol-3,4,5-trisphosphate activates AKT.
AKT activates ADCY1 group (ADCY1, ADCY2, ADCY3, ADCY4, ADCY5, ADCY6, ADCY7, ADCY8, ADCY9).
AKT inhibits FOXO1/FOXO3 by phosphorylation.
AKT activates MTOR/RAPTOR/AKT1S1 by phosphorylation.
AKT indirectly activates PRKAA/PRKAB/PRKAG.
ADCY1 group activates 3',5'-Cyclic AMP.
3',5'-Cyclic AMP activates PKA.
PKA inhibits FOXO1/FOXO3 by phosphorylation.
FOXO1/FOXO3 induces expression of SOD2, katE and ATG5.
PRKAA/PRKAB/PRKAG inhibits MTOR/RAPTOR/AKT1S1.
MTOR/RAPTOR/AKT1S1 activates RPS6KB by phosphorylation.
IGF1 activates IGF1R.
IGF1R activates HRAS/KRAS/NRAS.
HRAS/KRAS/NRAS activates PIK3CA_B_D/PIK3R1_2_3.
INS/IGF1/ILP7 activates IGF1R.
IGF1R activates IRS1 and PIK3CA_B_D/PIK3R1_2_3.
IRS1 activates PIK3CA_B_D/PIK3R1_2_3.
AKT inhibits FOXO3 by phosphorylation.
AKT activates MTOR/RAPTOR by phosphorylation.
FOXO3 induces expression of SOD2/SOD1 and HSPA1_6_8/CRYAB.
MTOR/RAPTOR activates RPS6KB by phosphorylation.
MTOR/RAPTOR inhibits EIF4EBP2.
EIF4EBP2 induces expression of SOD2/SOD1 and HSPA1_6_8/CRYAB.
SIRT1 activates FOXO1/FOXO3.
PRKAA/PRKAB/PRKAG inhibits MTOR/RAPTOR.
HDAC1_2 indirectly inhibits SIRT1.
INS7 activates INSR.
INSR activates IRS1 and PIK3CA_B_D.
IRS1 activates PIK3CA_B_D.
PIK3CA_B_D activates Phosphatidylinositol-3,4,5-trisphosphate.
RPS6KB inhibits FOXA2.
FOXA2 induces expression of SOD2, katE and HSP16.1 group (HSP16.1, HSP16.49, HSP12.6, SIP1).
FOXO3 induces expression of SOD2, katE and HSP16.1 group.
GPR1 activates KRAS.
GPR1 indirectly activates SCH9.
KRAS activates adenylate cyclase.
adenylate cyclase activates 3',5'-Cyclic AMP.
PKA inhibits MSN2_4 and RIM15.
RIM15 activates MSN2_4.
RIM15 inhibits GIS1.
GIS1 induces expression of SOD2, katE and clpB.
MSN2_4 induces expression of SOD2, katE and clpB.
SCH9 inhibits RIM15.
SIRT1 activates FOXO3.
MTOR activates SCH9 by phosphorylation.
PNC1 indirectly activates SIR2.

## Orthologs on the map
phosphatidylinositol-4,5-bisphosphate 3-kinase catalytic subunit alpha/beta/delta (PIK3CA_B_D, K00922) [EC 2.7.1.153]: human PIK3CA, PIK3CB, PIK3CD, PIK3CG
nicotinamidase (PNC1, K01440) [EC 3.5.1.19]: budding yeast PNC1
adenylate cyclase (K01768) [EC 4.6.1.1]: budding yeast CYR1
phosphoinositide-3-kinase regulatory subunit alpha/beta/delta (PIK3R1_2_3, K02649): human P3R3URF-PIK3R3, PIK3R5, PIK3R1, PIK3R2, PIK3R3
GTPase HRas (HRAS, K02833): human HRAS
heat shock 70kDa protein 1/6/8 (HSPA1_6_8, K03283): human HSPA1A, HSPA1B, HSPA1L, HSPA2, HSPA6, HSPA8; budding yeast SSA1, SSA3, SSB1, SSA4, SSA2, SSB2
ATP-dependent Clp protease ATP-binding subunit ClpB (clpB, K03695): human CLPB; budding yeast HSP78, HSP104; E. coli clpB
catalase (katE, CAT, K03781) [EC 1.11.1.6]: human CAT; budding yeast CTA1, CTT1; E. coli katE
protein kinase A (PKA, K04345) [EC 2.7.11.11]: human PRKACA, PRKACB, PRKACG, PRKX; budding yeast TPK1, TPK3, TPK2
RAC serine/threonine-protein kinase (AKT, K04456) [EC 2.7.11.1]: human AKT3, AKT1, AKT2
insulin (INS, K04526): human INS
insulin receptor (INSR, CD220, K04527) [EC 2.7.10.1]: human INSR
superoxide dismutase, Fe-Mn family (SOD2, K04564) [EC 1.15.1.1]: human SOD2; budding yeast MRP1, SOD2, RSM26; E. coli sodB, sodA
superoxide dismutase, Cu-Zn family (SOD1, K04565) [EC 1.15.1.1]: human SOD1; budding yeast SOD1; E. coli sodC
ribosomal protein S6 kinase beta (RPS6KB, K04688) [EC 2.7.11.1]: human RPS6KB1, RPS6KB2
insulin-like growth factor 1 receptor (IGF1R, CD221, K05087) [EC 2.7.10.1]: human IGF1R
insulin-like growth factor 1 (IGF1, K05459): human IGF1
histone deacetylase 1/2 (HDAC1_2, K06067) [EC 3.5.1.98]: human HDAC1, HDAC2; budding yeast RPD3
insulin receptor substrate 2 (IRS2, K07187): human IRS2
5'-AMP-activated protein kinase, catalytic alpha subunit (PRKAA, AMPK, K07198) [EC 2.7.11.31]: human PRKAA1, PRKAA2
5'-AMP-activated protein kinase, regulatory beta subunit (PRKAB, K07199): human PRKAB1, PRKAB2
5'-AMP-activated protein kinase, regulatory gamma subunit (PRKAG, K07200): human PRKAG2, PRKAG3, PRKAG1; budding yeast SNF4
forkhead box protein O1 (FOXO1, K07201): human FOXO1
serine/threonine-protein kinase mTOR (MTOR, FRAP, K07203) [EC 2.7.11.1]: human MTOR; budding yeast TOR1, TOR2
regulatory associated protein of mTOR (RAPTOR, K07204): human RPTOR; budding yeast KOG1
GTPase KRas (KRAS, KRAS2, K07827): human KRAS; budding yeast RAS2, RAS1
GTPase NRas (NRAS, K07828): human NRAS
forkhead box protein A2, hepatocyte nuclear factor 3-beta (FOXA2, HNF3B, K08035): human FOXA2
adenylate cyclase 1 (ADCY1, K08041) [EC 4.6.1.1]: human ADCY1
adenylate cyclase 2 (ADCY2, K08042) [EC 4.6.1.1]: human ADCY2
adenylate cyclase 3 (ADCY3, K08043) [EC 4.6.1.1]: human ADCY3
adenylate cyclase 4 (ADCY4, K08044) [EC 4.6.1.1]: human ADCY4
adenylate cyclase 5 (ADCY5, K08045) [EC 4.6.1.1]: human ADCY5
adenylate cyclase 6 (ADCY6, K08046) [EC 4.6.1.1]: human ADCY6
adenylate cyclase 7 (ADCY7, K08047) [EC 4.6.1.1]: human ADCY7
adenylate cyclase 8 (ADCY8, K08048) [EC 4.6.1.1]: human ADCY8
adenylate cyclase 9 (ADCY9, K08049) [EC 4.6.1.1]: human ADCY9
autophagy-related protein 5 (ATG5, K08339): human ATG5; budding yeast ATG5
forkhead box protein O3 (FOXO3, K09408): human FOXO3
zinc finger protein MSN2/4 (MSN2_4, K09468): budding yeast MSN4, MSN2
crystallin, alpha B (CRYAB, K09542): human CRYAB
NAD-dependent protein deacetylase SIR2 (SIR2, K11121) [EC 2.3.1.286]: budding yeast SIR2, HST4, HST1, HST3, HST2
NAD-dependent protein deacetylase sirtuin 1 (SIRT1, SIR2L1, K11411) [EC 2.3.1.286]: human SIRT1
G protein-coupled receptor GPR1 (GPR1, K12762): budding yeast GPR1
serine/threonine-protein kinase RIM15 (RIM15, K12767) [EC 2.7.11.36]: budding yeast RIM15
insulin receptor substrate 1 (IRS1, K16172): human IRS1
proline-rich AKT1 substrate 1 (AKT1S1, PRAS40, K16184): human AKT1S1
insulin receptor substrate 3 (IRS3, K17445)
insulin receptor substrate 4 (IRS4, K17446): human IRS4
eukaryotic translation initiation factor 4E binding protein 2 (EIF4EBP2, K18644): human EIF4EBP2
insulin-like neuropeptide (INS7, K19764)
heat shock protein Hsp-16.1/Hsp-16.11 (HSP16.1, K19766)
heat shock protein Hsp-16.48/Hsp-16.49 (HSP16.49, K19767)
heat shock protein 12.6 (HSP12.6, K19768)
stress-induced protein 1 (SIP1, K19769)
transcriptional activator/repressor GIS1 (GIS1, K19798): budding yeast GIS1
serine/threonine protein kinase SCH9 (SCH9, K19800) [EC 2.7.11.1]: budding yeast SCH9
insulin-like peptide 7 (ILP7, K19805)

## Compounds
3',5'-Cyclic AMP (C00575)
Phosphatidylinositol-3,4,5-trisphosphate (C05981)

This pathway is Longevity regulating pathway - multiple species.
KEGG reference pathway map04213
Class: Organismal Systems > Aging

Aging is a complex process of accumulation of molecular, cellular, and organ damage, leading to loss of function and increased vulnerability to disease and death. Despite the complexity of aging, recent work has shown that dietary restriction (DR) and genetic down-regulation of nutrient-sensing pathways, namely IIS (insulin/insulin-like growth factor signalling) and TOR (target-of- rapamycin) can substantially increase healthy life span of laboratory model organisms. These nutrient signaling pathways are conserved in various organisms. In worms, flies, and mammals, DR reduces signalling through IIS/TOR pathways, deactivating the PI3K/Akt/TOR intracellular signalling cascade and consequently activating the antiaging FOXO family transcription factor(s). In yeast, the effects of DR on life- span extension are associated with reduced activities of the TOR/Sch9 and Ras/PKA pathways and require the serine-threonine kinase Rim15 and transcription factors Gis1 and Msn2/4. These transcription factors (FOXO, DAF-16, Gis1, and Msn2/4) transactivate genes involved in resistance to oxidative stress, energy metabolism, DNA damage repair, glucose metabolism, autophagy and protection of proteins by chaperones.

## Related pathways
FoxO signaling pathway (map04068)
mTOR signaling pathway (map04150)
PI3K-Akt signaling pathway (map04151)
AMPK signaling pathway (map04152)
Longevity regulating pathway (map04211)
Longevity regulating pathway - worm (map04212)
Insulin signaling pathway (map04910)

## References
Fontana L et al. Extending healthy life span--from yeast to humans. Science 328:321-6 (2010) doi:10.1126/science.1172539
Parrella E and Longo VD. Insulin/IGF-I and related signaling pathways regulate aging in nondividing cells: from yeast to the mammalian brain. ScientificWorldJournal 10:161-77 (2010) doi:10.1100/tsw.2010.8
Santos J et al. Dietary Restriction and Nutrient Balance in Aging. Oxid Med Cell Longev 2016:4010357 (2016) doi:10.1155/2016/4010357
Longo VD et al. Turning anti-ageing genes against cancer. Nat Rev Mol Cell Biol 9:903-10 (2008) doi:10.1038/nrm2526
Longo VD et al. Programmed and altruistic ageing. Nat Rev Genet 6:866-72 (2005) doi:10.1038/nrg1706
Longo VD and Finch CE. Evolutionary medicine: from dwarf model systems to healthy centenarians? Science 299:1342-6 (2003) doi:10.1126/science.1077991
Mirzaei H et al. Protein and amino acid restriction, aging and disease: from yeast to humans. Trends Endocrinol Metab 25:558-66 (2014) doi:10.1016/j.tem.2014.07.002
Kenyon CJ. The genetics of ageing. Nature 464:504-12 (2010) doi:10.1038/nature08980
Longo VD and Fontana L. Calorie restriction and cancer prevention: metabolic and molecular mechanisms. Trends Pharmacol Sci 31:89-98 (2010) doi:10.1016/j.tips.2009.11.004
Longo VD and Fabrizio P. Chronological aging in Saccharomyces cerevisiae. Subcell Biochem 57:101-21 (2012) doi:10.1007/978-94-007-2561-4_5
Bitto A et al. Biochemical Genetic Pathways that Modulate Aging in Multiple Species. Cold Spring Harb Perspect Med 5:a025114 (2015) doi:10.1101/cshperspect.a025114
Mair W and Dillin A. Aging and survival: the genetics of life span extension by dietary restriction. Annu Rev Biochem 77:727-54 (2008) doi:10.1146/annurev.biochem.77.061206.171059
Dali-Youcef N et al. Sirtuins: the 'magnificent seven', function, metabolism and longevity. Ann Med 39:335-45 (2007) doi:10.1080/07853890701408194
Rizki G et al. The evolutionarily conserved longevity determinants HCF-1 and SIR-2.1/SIRT1 collaborate to regulate DAF-16/FOXO. PLoS Genet 7:e1002235 (2011) doi:10.1371/journal.pgen.1002235
Lee SH and Min KJ. Caloric restriction and its mimetics. BMB Rep 46:181-7 (2013) doi:10.5483/BMBRep.2013.46.4.033
Bordone L and Guarente L. Calorie restriction, SIRT1 and metabolism: understanding longevity. Nat Rev Mol Cell Biol 6:298-305 (2005) doi:10.1038/nrm1616
Canto C and Auwerx J. Calorie restriction: is AMPK a key sensor and effector? Physiology (Bethesda) 26:214-24 (2011) doi:10.1152/physiol.00010.2011
Barbieri M et al. Insulin/IGF-I-signaling pathway: an evolutionarily conserved mechanism of longevity from yeast to humans. Am J Physiol Endocrinol Metab 285:E1064-71 (2003) doi:10.1152/ajpendo.00296.2003
Russell SJ and Kahn CR. Endocrine regulation of ageing. Nat Rev Mol Cell Biol 8:681-91 (2007) doi:10.1038/nrm2234
PubMed ids linked to this entry: 12610293, 14534077, 15768047, 16304601, 17684529, 17701476, 18373439, 18946478, 20097433, 20098959, 20336132, 20395504, 21841070, 21909281, 22094419, 23615258, 25153840, 26525455, 26682004
